Simplified model showing the UV radiation signaling pathways in plants and their possible links to an epigenetic based memory
Footprints of the sun: memory of UV and light stress in plants. Ralf Müller-Xing, et al. Front Plant Sci. 2014;5:474. PMC4165212, F1

Simplified model showing the UV radiation signaling pathways in plants and their possible links to an epigenetic based memory. (A) The MAP kinase MPK3 and MPK6 signaling pathway can be activated by UV stress whereas MKP1 suppresses the activation. (B) UVR8 signaling pathway, the dimerization of the UV photoreceptor UVR8 with COP1 upregulates the expression of UV targets genes including HY5 and HYH which activate further UV response genes. In turn, the expression of RUP1 and RUP2 establish a negative feedback loop by direct protein binding. (C) HY5 can upregulate the expression of enzymes involved in flavonoid and anthocyanin biosynthesis. (D) Change of antagonistic epigenetic marks to light and UV stress could be part of an epigenetic memory but it remains unclear whether the activation of the MKP1/MPK3/MPK6 (A) or the UVR8 signaling pathway (B) by UV can establish persistent chromatin modifications. The phytohormone SA (E) can prime response genes by setting H3K4me3 at their loci that increase the transcriptional response (B) by a second stress. (E) UV-B promotes the accumulation of ROS that induces the production of phytohormones including SA, JA, and Et. High ROS concentration cause senescence and cell death. (F) UV radiation can cause cyclobutane pyrimidine dimers and DNA double strand breaks that can trigger cell death (E). DNA damage repair pathways involve chromatin modifications including histone acetylation and remodeling to correct UV induced DNA lesions. There is a potential link between DNA repairs (F) and epigenetic memory (D). CHI, CHALCONE ISOMERASE; CHS, CHALCONE SYNTHASE;; COP1, CONSTITUTIVELY PHOTOMORPHOGENIC 1; DFR, DIHYDROFLAVONOL 4-REDUCTASE; Et., ethylene; F3H, FLAVANONE 3-HYDROXYLASE; F3′H, FLAVONOID 3′-HYDROXYLASE; FLS, FLAVONOL SYNTHASE; HY5, ELONGATED HYPOCOTYL 5; HYH, HY5 HOMOLOG; JA, jasmonate; LDOX, LEUCOANTHOCYANIDIN DIOXYGENASE; MKP1, MAP KINASE PHOSPHATASE 1; MPK3 and MPK6, MITOGEN-ACTIVATED PROTEIN KINASES 3 and 6, ROS, reactive oxygen species; RUP1 and RUP2, REPRESSOR OF UV-B PHOTOMORPHOGENESIS 1 and 2; SA, salicylic acid; UV, ultraviolet radiation; UVR8, UV RESISTANCE LOCUS 8.

Automatic matches of the figure's words to Homo sapiens gene names (unchecked): COP1, DUSP1, LYST
